Relations of Homo sapiens KRT18P21 in Comparative Toxicogenomics Database, through Pathway Commons

KRT18P21 is affected by cylindrospermopsin [PMID 24921660].